L10_leader regulon
Clostridium tetani E88, RegPrecise 3

Biological process: Ribosome biogenesis
Regulator family: RF00557
Regulog: L10_leader - Clostridiaceae
Regulator type: RNA regulatory element
Size: 1 genes in 1 operons
Method: comparative genomics reconstruction; positions are relative to the first gene's start codon

Regulated operons:
- rplJ. Element: TAGAATTAAAGAAAA... at -172 (score 70.4). Genes: rplJ (CTC02610): LSU ribosomal protein L10p (P0).
